iSynCJ816: Carotenoid biosynthesis
Organism: Synechocystis sp. PCC 6803
11 reactions and 6 genes.
The model file names no subsystems; reactions are grouped by the subsystem or pathway that their identifiers have in BiGG, VMH, KEGG or MetaCyc, so a group may be only a fragment of its pathway.

1. Geranylgeranyl-diphosphate geranylgeranyl-diphosphate geranylgeranyltransferase, EC 2.5.1.99, 2.5.1.32
   2 Geranylgeranyl diphosphate C20H33O7P2 → Diphosphate + Prephytoene diphosphate  (cytosol)
   Genes: SGL_RS08445
   Rhea 22299, 22296; KEGG R02065; MetaNetX MNXR102655

2. Prephytoene diphosphate geranylgeranyl-diphosphategeranylgeranyltransferase
   Prephytoene diphosphate → All-trans-Phytoene + Diphosphate  (cytosol)
   Genes: SGL_RS08445
   MetaNetX MNXR102656

3. Phytoene dehydrogenase(2)
   NADP+ + All-trans-Phytoene → H+ + NADPH + All-trans-Phytofluene  (cytosol)
   Genes: pds [SGL_RS08440]
   MetaNetX MNXR102654

4. Phytofluene dehydrogenase(2)
   NADP+ + All-trans-Phytofluene → H+ + NADPH + Zeta-Carotene  (cytosol)
   Genes: pds [SGL_RS08440]
   MetaNetX MNXR102658

5. Zeta-carotene desaturase
   H+ + NADPH + O2 + Zeta-Carotene → 2 H2O + NADP+ + Neurosporene  (cytosol)
   Genes: crtH [SGL_RS16540] and zds [SGL_RS11330]
   MetaNetX MNXR105274

6. Zeta-carotene desaturase(2)
   H+ + NADPH + Neurosporene + O2 → 2 H2O + Lycopene + NADP+  (cytosol)
   Genes: crtH [SGL_RS16540] and zds [SGL_RS11330]
   MetaNetX MNXR105275

7. Lycopene cyclase, EC 5.5.1.19
   Lycopene ⇌ Gamma-Carotene  (cytosol)
   Genes: SGL_RS12160
   Rhea 32220, 32219; KEGG R05341; MetaNetX MNXR101031

8. Gamma carotene bcyclase, EC 5.5.1.19
   Gamma-Carotene ⇌ Beta-Carotene  (cytosol)
   Genes: SGL_RS12160
   Rhea 32239, 32241; KEGG R03824; MetaNetX MNXR100063

9. Beta-carotene ketolase, EC 1.13.99, 1.14.99
   Beta-Carotene + O2 → Echinenone + H2O  (cytosol)
   Genes: SGL_RS15345
   MetaNetX MNXR96220

10. Phytofluene dehydrogenase
   NAD+ + All-trans-Phytofluene → H+ + NADH + Zeta-Carotene  (cytosol)
   Genes: pds [SGL_RS08440]
   MetaNetX MNXR102657

11. Phytoene dehydrogenase
   NAD+ + All-trans-Phytoene → H+ + NADH + All-trans-Phytofluene  (cytosol)
   Genes: pds [SGL_RS08440]
   MetaNetX MNXR102653